CDC14 localization during the mitotic cell cycle
Organism: Saccharomyces cerevisiae S288C
Type: Gene Ontology causal activity model

Other statements:
- CDC14 (located in cellular bud neck (existence starts and ends during mitotic telophase)) [direct assay: PMID 36259662]
- CDC14 (located in mitotic spindle pole body (existence starts and ends during mitotic anaphase B)) [direct assay: PMID 36259662]
- CDC14 (located in new mitotic spindle pole body (existence starts and ends during G1 phase)) [direct assay: PMID 36259662]
- CDC14 (located in new mitotic spindle pole body (existence starts and ends during mitotic telophase)) [direct assay: PMID 36259662]
- CDC14 (located in nucleolus (existence starts and ends during G1 phase)) [direct assay: PMID 36259662]
- CDC14 (located in nucleolus (existence starts and ends during mitotic anaphase B)) [direct assay: PMID 36259662]
- CDC14 (located in nucleolus (existence starts and ends during mitotic telophase)) [direct assay: PMID 36259662]

Gene products: CDC14